Organism: Homo sapiens
Source: CollecTRI2
Regulator class: transcription cofactor
Content: signed links from curated resources and from text mining of abstracts (ExTRI2); counts in brackets are statements of an increase or a decrease

Activated targets (5):
- ATF3 (activating transcription factor 3): ExTRI2; PMID 32084268
- VCL (vinculin): ExTRI2; PMID 35913515
- ACTN1 (actinin alpha 1): ExTRI2; PMID 35913515
- NOTCH2 (notch receptor 2): ExTRI2; PMID 37943661
- MBNL1 (muscleblind like splicing regulator 1): ExTRI2; PMID 35913515

Repressed targets (7):
- AKT1 (AKT serine/threonine kinase 1): ExTRI2; PMID 36423381
- CYP19A1 (cytochrome P450 family 19 subfamily A member 1): ExTRI2; PMID 32016412
- EGFR (epidermal growth factor receptor): ExTRI2; PMID 36423381
- ERBB2 (erb-b2 receptor tyrosine kinase 2): ExTRI2 (0 up, 2 down); PMID 36423381
- MTOR (mechanistic target of rapamycin kinase): ExTRI2; PMID 36423381
- PDLIM5 (PDZ and LIM domain 5): ExTRI2; PMID 37890031, 35472321
- RPS6KB1 (ribosomal protein S6 kinase B1): ExTRI2; PMID 36423381

Targets with no sign in the literature, given a positive sign by the database's default rules (7):
- MYOCD (myocardin): ExTRI2; PMID 31283468
- NEXN (nexilin F-actin binding protein): ExTRI2; PMID 37890031
- NRIP1 (nuclear receptor interacting protein 1): ExTRI2; PMID 34862757
- PTK2 (protein tyrosine kinase 2): ExTRI2; PMID 34862757
- RAI2 (retinoic acid induced 2): ExTRI2; PMID 33614236
- SUGP1 (SURP and G-patch domain containing 1): ExTRI2; PMID 34849014
- TTN (titin): ExTRI2; PMID 37890031

Regulator: RBPMS (RNA binding protein, mRNA processing factor)
